Peptidoglycan recycling in Rhizobium johnstonii (strain DSM 114642 / LMG 32736 / 3841) (Rhizobium leguminosarum bv. viciae)

Class: Cell wall biogenesis

Member: Anhydro-N-acetylmuramic acid kinase, gene anmK (RL2587), UniProt Q1MG48, EC 2.7.1.170
  1,6-anhydro-N-acetyl-beta-muramate + ATP + H2O = N-acetyl-D-muramate 6-phosphate + ADP + H(+) [RHEA:24952]
  Evidence for the pathway: by sequence model
